MNXR119051: pyruvate decarboxylase

Reaction: butanal (MNXM1017) + CO2 (MNXM13) = H(+) (MNXM1) + 2-oxopentanoate (MNXM4302)
Mass and charge balanced.
Compounds:
- butanal (MNXM1017; chebi:15743), C4H8O, charge 0, SMILES CCCC=O
- CO2 (MNXM13; chebi:16526), CO2, charge 0, SMILES O=C=O
- H(+) (MNXM1; mnx:PROTON), H, charge 1, SMILES [H+]
- 2-oxopentanoate (MNXM4302; chebi:28644), C5H7O3, charge -1, SMILES CCCC(=O)C(=O)[O-]
EC numbers: 4.1.1.1 (pyruvate decarboxylase); 4.1.1.7 (benzoylformate decarboxylase)

The same reaction in each source database:
- MetaCyc RXN-14985: 2-oxovalerate + H+ => 1-butanal + CO2
- Rhea 50312: 2-oxopentanoate + H(+) = butanal + CO2
- SABIO-RK 10924: 2-Oxopentanoate = CO2 + Butanal
- ModelSEED rxn44504: H+ + 2-Oxovalerate = CO2 + Butanal
